Thiamine diphosphate biosynthesis in Chloroflexus aurantiacus (strain ATCC 29364 / DSM 637 / Y-400-fl)

Class: Cofactor biosynthesis

Sub-pathway: 4-methyl-5-(2-phosphoethyl)-thiazole from 5-(2-hydroxyethyl)-4-methylthiazole
Step 1 of 1: Hydroxyethylthiazole kinase, gene thiM (Chy400_0401), UniProt B9LIA5, EC 2.7.1.50
  5-(2-hydroxyethyl)-4-methylthiazole + ATP = 4-methyl-5-(2-phosphooxyethyl)-thiazole + ADP + H(+) [RHEA:24212]
  Cofactors: Mg(2+)
  Function: Catalyzes the phosphorylation of the hydroxyl group of 4-methyl-5-beta-hydroxyethylthiazole (THZ).
  Evidence for the pathway: by sequence model
